Organism: Homo sapiens

Components:
- the complex Casein kinase II complex, CSNK2A1 variant (CPX-914)
- PCGF5 (Polycomb group RING finger protein 5, UniProt Q86SE9)
- YAF2 (YY1-associated factor 2, UniProt Q8IY57)
- AUTS2 (Autism susceptibility gene 2 protein, UniProt Q8WXX7)
- RNF2 (E3 ubiquitin-protein ligase RING2, UniProt Q99496)

All protein subunits: AUTS2, CSNK2A1, CSNK2B, PCGF5, RNF2, YAF2
EC: 2.7.11.1
Rhea reactions: RHEA:46608, RHEA:17989
Evidence: biological system reconstruction evidence based on inference from background scientific knowledge used in manual assertion (ECO:0005547)
References: PMID 33202645, PMID 35431798, PMID 22325352, PMID 25519132

Complex: Non-canonical polycomb repressive complex 1.5, RING2-YAF2-CKIIA1 variant
Complex Portal accession: CPX-7592
Also called: Non-canonical PRC1 complex; ncPRC1.4 complex

Acts as a transcriptional activator. Lacks ubiquitin ligase activity due to the inhibitory phosphorylation of RNF2 at serine 168 by casein kinase 2. The neuronal transcription factor AUTS2, recruits the EP300 transcriptional co-activator to promote gene activation.

Properties: The RNF2 and PCGF component associate through extensive contacts between partially hydrophilic surfaces of their RING fingers, forming a heterodimeric RING ubiquitin ligase.

Gene Ontology: chromatin (GO:0000785); heterochromatin formation (GO:0031507); PRC1 complex (GO:0035102); positive regulation of DNA-templated transcription (GO:0045893)